Optimized gene expression from bacterial chromosome by high-throughput integration and screening
Optimized gene expression from bacterial chromosome by high-throughput integration and screening. Tatyana E. Saleski, et al. Sci Adv. 2021 Feb;7(7):eabe1767. PMC7880599, F1

(A) Gene expression level varies depending on distance from the origin of replication, as well as other position-dependent factors. The expression level of a heterologous pathway gene affects the production phenotype of a strain. Increasing the expression level of a gene can improve production level by increasing flux through the pathway, but avoiding too high of an expression level can also provide benefits such as reducing the buildup of toxic intermediates and avoiding unnecessary metabolic burden. (B) Libraries with pathway genes integrated into various genome locations can be screened for production phenotype using syntrophic coculture amplification of production (SnoCAP) (). A cross-feeding coculture is configured consisting of a secretor strain producing a target molecule and a sensor strain that cannot synthesize the target molecule autonomously. The cocultures are compartmentalized in microfluidic droplets, incubated to allow cogrowth, and then sorted to identify the strains with high production phenotypes.
